Selenocysteinyl-tRNA(Sec) biosynthesis in Bacillus anthracis (strain A0248)

Class: Aminoacyl-tRNA biosynthesis

Sub-pathway: L-seryl-tRNA(Sec) from L-serine and tRNA(Sec)
Step 1 of 1: Serine--tRNA ligase, gene serS (BAA_0018), UniProt C3P9G2, EC 6.1.1.11
  tRNA(Ser) + L-serine + ATP = L-seryl-tRNA(Ser) + AMP + diphosphate + H(+) [RHEA:12292]
  tRNA(Sec) + L-serine + ATP = L-seryl-tRNA(Sec) + AMP + diphosphate + H(+) [RHEA:42580]
  Location: Cytoplasm
  Function: Catalyzes the attachment of serine to tRNA(Ser). Is also able to aminoacylate tRNA(Sec) with serine, to form the misacylated tRNA L-seryl-tRNA(Sec), which will be further converted into selenocysteinyl-tRNA(Sec).
  Evidence for the pathway: by sequence model
